Caption: Polyamine biosynthetic pathway in T. brucei.
Paper: State of the Art in African Trypanosome Drug Discovery. Robert T. Jacobs, et al. Curr Top Med Chem. ;11(10):1255-1274. PMC3101707, F2
Pathway figure: Polyamine biosynthetic pathway in T
